CNVs, SNVs/indels on histamine‐related metabolism and signalling pathways
Histaminergic transmission slows progression of amyotrophic lateral sclerosis. Savina Apolloni, et al. J Cachexia Sarcopenia Muscle. 2019 Aug;10(4):872-893. PMC6711424, F1

CNVs, SNVs/indels on histamine‐related metabolism and signalling pathways. The interaction pathway map represents the functional correlation between multi‐omic data (CNV, SNV/Indel) from sALS affecting histamine‐related genes and their signalling cascades. The map was created using the MetaCore pathway map Creator tool (GeneGo). Network objects related to genes specifically involved in histamine receptors, metabolism, and transport were reported as coloured objects. CNV values are presented on the map as ‘thermometer‐like’ symbols with sALS1 patients data represented as thermometer #1 and sALS2 patients #2. Genes associated with CNV gain regions are labelled with red dots. The thermometers with black/white stripes and #3 are the ALS genomic variants. ALS, amyotrophic lateral sclerosis; CNV, copy number variant; sALS, sporadic ALS; SNV, single nucleotide variant.

Possible Homo sapiens genes, matched automatically to the figure's text: HNMT, HDC, ADCYAP1, YWHAZ, MAPK11, MAPK13, SLC22A2, BIK, MAPK12, VAMP8
Possible Mus musculus genes, matched automatically to the figure's text: Hnmt, Hdc, Adcyap1, Aoc1, H20, H1, H2, H3, Ywhaz, Mapk11, Mapk13, Slc22a2, Bik, Mapk12, Vamp8, Mapk14, Mapk1, Rela, Relb, Ea2
